Pathway figure: Phosphatidylcholine lipids and their synthesis
Paper: Human cytomegalovirus promotes de novo PC synthesis during early virus replication. Ian Kline, et al. J Virol. 2025 Sep;99(9). PMC12456142, F1

Caption: Phosphatidylcholine lipids and their synthesis. A simplified PC lipid model emphasizing the major structural components: two fatty acyl tails, glycerol backbone, and the phosphocholine head (left). Since the tails can vary in their length (number of carbons) and degree of unsaturation (number and placement of double bonds), they are depicted as gray bars. In humans, three metabolic pathways can generate PC lipids (right). The de novo PC pathway starts with choline and uses DAG. The phosphatidylethanolamine N-methyltransferase pathway uses phosphatidylethanolamine lipids and modifies the head to generate PC. The LPCAT pathway, as part of the Lands Cycle, uses one-tailed lysophosphatidylcholine as a substrate and adds a second tail to generate PC
